Signaling by Aurora kinases

Organism: Homo sapiens
Source: NCI-Nature Pathway Interaction Database aurora_kinase_pathway

Steps (the source gives no order):

Step 1
Inputs: Aurora B (AURKB)

Step 2
Inputs: Aurora C (AURKC)

Step 3
Inputs: Aurora A (AURKA)

Members (3): AURKA, AURKB, AURKC